iYS854: genome-scale metabolic model of Staphylococcus aureus subsp. aureus USA300_TCH1516
A model in the BiGG Models knowledgebase.

The model has 1455 reactions, 1335 metabolites and 865 genes. Metabolites by compartment: cytosol 1034, extracellular space 277, wildtype staph aureus 24.

Subsystems (reactions, genes):
- Extracellular exchange: 237, 0
- Transport: 195, 204
- Cofactor and Prosthetic Group Metabolism: 181, 163
- Amino Acid Metabolism: 170, 130
- Lipid Metabolism: 166, 46
- Nucleotide Metabolism: 157, 99
- Cell Wall/Membrane/Envelope Metabolism: 83, 87
- Carbohydrate Metabolism: 82, 67
- Energy Production and Conversion: 73, 106
- Reactions with no subsystem: 55, 1
- Inorganic Ion Transport and Metabolism: 24, 28
- Biomass and maintenance functions: 14, 0
- Carbohydrates and related molecules: 8, 5
- Intracellular demand: 4, 0
- Intracellular source/sink: 4, 2
- Carbohydrate metabolism: 1, 2
- Cofactor and Prosthetic Group Biosynthesis: 1, 1

Biomass reaction BIOMASS_UnmeasuredSOLUTES: 0.000223 10-Formyltetrahydrofolate + 2.5e-05 [2Fe-2S] iron-sulfur cluster + 0.000248 [4Fe-4S] iron-sulfur cluster + 0.000223 5-Methyltetrahydrofolate + 2e-06 Biotin + 0.004952 Calcium + 0.000223 Chorismate + 0.004952 Chloride + 2.4e-05 Co2+ + 0.000674 Copper + 0.006388 Fe2+ + 0.007428 Iron (Fe3+) + 70.0288 H2O + 0.000223 Heme O + 0.18569 Potassium + 3e-06 Lipoate (protein bound) + 0.008253 Magnesium + 0.000658 Manganese + 7e-06 Molybdate + 1.9895 Sodium + 0.012379 Ammonium + 0.000307 Nickel + 0.000223 Protoheme + 0.03327 Putrescine + 0.000223 Riboflavin + 0.004126 Sulfate + 0.000223 Thiamin + 0.000223 Thiamine diphosphate + 0.000324 Zinc => 1gUnmeasuredSolutes + 75.3772 H+ + 75.3732 Phosphate

Biomass reaction BIOMASS_MeasuredSOLUTES_CDMG: 1.22133e-06 (S)-2-[5-Amino-1-(5-phospho-D-ribosyl)imidazole-4-carboxamido]succinate + 0.000251158 Acetyl-CoA + 0.00326734 ADP + 0.000118895 ADPribose + 4.07473e-05 5-Amino-1-(5-Phospho-D-ribosyl)imidazole-4-carboxamide + 4.28647e-05 5-amino-1-(5-phospho-D-ribosyl)imidazole + 0.000911653 AMP + 0.0173724 ATP + 0.000832022 CDP + 0.000440384 CDPglycerol + 0.000600865 CMP + 0.00022161 Coenzyme A + 0.00228904 CTP + 1.20343e-05 DADP + 4.61533e-06 DAMP + 9.5015e-05 DATP + 1.35283e-05 DCDP + 1.673e-06 DCMP + 0.00021381 DCTP + 0.000109048 DGDP + 1e-06 DGMP + 1.16033e-06 DGTP + 4.23667e-06 DIDP; 2'-deoxyinosine-5'-diphosphate(3-) + 7.46e-07 DIMP C10H12N4O7P + 8.7751e-05 DTDP + 0.000829147 DTTP + 1.9085e-05 D-Erythrose 4-phosphate + 0.0107579 D-Fructose 6-phosphate + 4.36053e-05 Flavin adenine dinucleotide oxidized + 0.00302504 D-Fructose 1,6-bisphosphate + 1.53733e-05 FMN + 0.00656511 D-Glucose 6-phosphate + 1.01913e-05 N1-(5-Phospho-D-ribosyl)glycinamide + 0.000140997 GDP + 1e-06 GMP + 0.000852644 GTP + 0.000827139 IMP + 0.000143479 Malonyl CoA + 1.09973e-05 Nicotinamide adenine dinucleotide + 1.83333e-07 Nicotinamide adenine dinucleotide - reduced + 3.29583e-05 Nicotinamide adenine dinucleotide phosphate + 4.0375e-05 Nicotinamide adenine dinucleotide phosphate - reduced + 2.39667e-07 5-Phospho-beta-D-ribosylamine + 0.000192739 5-Phospho-alpha-D-ribose 1-diphosphate + 1.6527e-05 Reduced riboflavin + 0.000204374 Sedoheptulose 1,7-bisphosphate + 4.1923e-05 Sedoheptulose 7-phosphate + 5.23233e-06 Succinyl-CoA + 0.000386461 UDP-N-acetyl-D-glucosamine + 1.23583e-05 UDP-N-acetyl-D-mannosamine + 1.07153e-05 UDP-N-acetylmuramoyl-L-alanine + 6.32867e-06 UDP-N-acetylmuramoyl-L-alanyl-D-glutamate + 7.73333e-08 UDP-N-acetyl-alpha-D-muramoyl-L-alanyl-gamma-D-glutamyl-L-lysine + 1.3655e-05 UDP-N-acetyl-alpha-D-muramoyl-L-alanyl-gamma-D-glutamyl-L-lysyl-D-alanyl-D-alanine + 0.000181107 UDP-N-acetylmuramate + 0.00023124 Undecaprenyl phosphate + 0.000930858 UDP + 0.000177274 UDPglucose + 0.0024941 UMP + 0.00738152 UTP => 1gMeasuredSolutes2